MNXR101036: Linear diguanylate phosphodiesterase

Reaction: 2 GMP + H(+) = 5'-phosphoguanylyl(3'->5')guanosine + H2O
Mass and charge balanced.
Compounds:
- GMP (MNXM1101285; chebi:58115), C10H12N5O8P, charge -2, SMILES NC1=NC2=C(N=CN2[C@@H]2O[C@H](COP(=O)([O-])[O-])[C@@H](O)[C@H]2O)C(=O)N1
- H(+) (MNXM1; mnx:PROTON), H, charge 1, SMILES [H+]
- 5'-phosphoguanylyl(3'->5')guanosine (MNXM4772; chebi:58754), C20H23N10O15P2, charge -3, SMILES NC1=NC2=C(N=CN2[C@@H]2O[C@H](COP(=O)([O-])O[C@H]3[C@@H](O)[C@H](N4C=NC5=C4N=C(N)NC5=O)O[C@@H]3COP(=O)([O-])[O-])[C@@H](O)[C@H]2O)C(=O)N1
- H2O (WATER; mnx:WATER), H2O, charge 0, SMILES [H]O[H]

The same reaction in each source database:
- BiGG LDGUNPD (Linear diguanylate phosphodiesterase): 2 GMP C10H12N5O8P + H+ = H2O H2O + 5-Phosphoguanylyl(3->5)guanosine
- MetaCyc RXN-24101: 5'-phosphoguanylyl(3'->5')guanosine + H2O => 2 GMP + H+
